Transcription factor: KAT2B (lysine acetyltransferase 2B)
Species: Homo sapiens
Database: TRRUST v2
Content: regulatory links found by sentence-based text mining and checked by hand

Activated targets (4):
- SMAD4 (SMAD family member 4): PMID 19525977
- RB1 (RB transcriptional corepressor 1): PMID 19525977
- CDKN1A (cyclin dependent kinase inhibitor 1A): PMID 19525977
- CDKN1B (cyclin dependent kinase inhibitor 1B): PMID 19525977

Repressed targets (3):
- ZEB1 (zinc finger E-box binding homeobox 1): PMID 22384255
- IRF7 (interferon regulatory factor 7): PMID 12374802
- CDK2 (cyclin dependent kinase 2): PMID 19525977

Targets, direction not stated (6):
- CLOCK (clock circadian regulator): PMID 14645221
- CYP1B1 (cytochrome P450 family 1 subfamily B member 1): PMID 20631054
- LIN28A (lin-28 RNA binding posttranscriptional regulator A): PMID 24631505
- NPAS2 (neuronal PAS domain protein 2): PMID 14645221
- TP73 (tumor protein p73): PMID 19188449
- YY1 (YY1 transcription factor): PMID 11486036
